MNXR107127: L-sorbose:acceptor 5-oxidoreductase

Reaction: Reduced acceptor (MNXM1102419) + 5-dehydro-D-fructose (MNXM855) = alpha-L-sorbopyranose (MNXM1364097) + Acceptor (MNXM8975)
Not balanced or not checked.
EC numbers: 1.1.99.12 (sorbose dehydrogenase)

The same reaction in each source database:
- KEGG R01696 (L-sorbose:acceptor 5-oxidoreductase): L-Sorbose + Acceptor <=> 5-Dehydro-D-fructose + Reduced acceptor
